Inorganic Ion Transport and Metabolism in Shigella flexneri 2a str. 2457T
Subsystem of iS_1188, a genome-scale metabolic model of Shigella flexneri 2a str. 2457T. It holds 116 reactions and 77 genes.

- Silver [cytosol] + H+ [extracellular space] → Silver [extracellular space] + H+ [cytosol]. Silver transport out via proton antiport, encoded by ylcB [S0481] and ylcC [S0482] and cusB and ybdE [S0490].
- 2 Aerobactin + FADH2 → 2 Aerobactin minus Fe3 + FAD + 2 Fe2+ + 2 H+ in the cytosol. Aerobactin reductase, no gene assigned.
- Aerobactin minus Fe3 [cytosol] + H+ [periplasm] → Aerobactin minus Fe3 [periplasm] + H+ [cytosol]. Aerobactin secretion (to periplasm), no gene assigned.
- Fe2+ [cytosol] + H+ [periplasm] → Fe2+ [periplasm] + H+ [cytosol]. Iron (Fe+2) transport out via proton antiport (periplasm), encoded by yiiP [S3754].
- ATP [cytosol] + Fe2+ [periplasm] + H2O [cytosol] → ADP [cytosol] + Fe2+ [cytosol] + H+ [cytosol] + Phosphate [cytosol]. Iron (II) transport via ABC system (periplasm), encoded by feoB [S4335].
- Fe2+ [periplasm] + H+ [periplasm] → Fe2+ [cytosol] + H+ [cytosol]. Iron (II) transport in via proton symport (periplasm), encoded by mntH [S2597].
- Fe2+ [periplasm] → Fe2+ [cytosol]. Iron (+2) transport in via permease (no H+), encoded by ygiE [S3285].
- 4 Fe2+ + 4 H+ + O2 → 4 Iron (Fe3+) + 2 H2O in the periplasm. Ferroxidase (EC 1.16.3.1), encoded by yacK [S0122].
- ATP [cytosol] + Iron (Fe3+) [periplasm] + H2O [cytosol] → ADP [cytosol] + Iron (Fe3+) [cytosol] + H+ [cytosol] + Phosphate [cytosol]. Iron (III) transport via ABC system (periplasm to cytoplasm) (EC 3.6.3.30), no gene assigned.
- 2 Aerobactin + Reduced FMN → 2 Aerobactin minus Fe3 + 2 Fe2+ + FMN + 2 H+ in the cytosol. Aerobactin reductase, no gene assigned.
- 2 Aerobactin + Reduced riboflavin → 2 Aerobactin minus Fe3 + 2 Fe2+ + 2 H+ + Riboflavin in the cytosol. Aerobactin reductase, no gene assigned.
- Calcium [cytosol] + H+ [periplasm] → Calcium [periplasm] + H+ [cytosol]. Calcium (Ca+2) transport out via proton antiport (periplasm), encoded by chaA [S1303].
- Calcium [cytosol] + Sodium [periplasm] ⇌ Calcium [periplasm] + Sodium [cytosol]. Calcium / sodium antiporter (1:1), encoded by yrbG [S3454].
- 2 Chloride [periplasm] + H+ [cytosol] → 2 Chloride [cytosol] + H+ [periplasm]. Chloride transport out via proton antiport (2:1) (periplasm), encoded by yadQ [S0150] or S1745.
- 2 Coprogen + FADH2 → 2 Coprogen unloaded (no Fe(III)) + FAD + 2 Fe2+ + 2 H+ in the cytosol. Coprogen(Fe(III)) reductase, no gene assigned.
- Coprogen unloaded (no Fe(III)) [cytosol] + H+ [periplasm] → Coprogen unloaded (no Fe(III)) [periplasm] + H+ [cytosol]. Coprogen unloaded secretion, no gene assigned.
- Coprogen unloaded (no Fe(III)) [periplasm] + H+ [periplasm] → Coprogen unloaded (no Fe(III)) [extracellular space] + H+ [cytosol]. Coprogen unloaded secretion (extracellular), no gene assigned.
- Coprogen unloaded (no Fe(III)) + Iron (Fe3+) → Coprogen in the extracellular space. Coprogen Fe-loading reaction (spontaneaous), encoded by thrL [S0001].
- 2 Coprogen + Reduced FMN → 2 Coprogen unloaded (no Fe(III)) + 2 Fe2+ + FMN + 2 H+ in the cytosol. Coprogen(Fe(III)) reductase, no gene assigned.
- 2 Coprogen + Reduced riboflavin → 2 Coprogen unloaded (no Fe(III)) + 2 Fe2+ + 2 H+ + Riboflavin in the cytosol. Coprogen(Fe(III)) reductase, no gene assigned.
- Reduced FMN + Isethionic acid + O2 → FMN + Glycolaldehyde + H2O + H+ + Sulfite in the cytosol. FMNH2-dependent monooxygenase (EC 1.14.14.5), encoded by ycbN [S0999].
- Reduced FMN + Methanesulfonate + O2 → Formaldehyde + FMN + H2O + H+ + Sulfite in the cytosol. FMNH2-dependent monooxygenase (methanesulfonate) (EC 1.14.14.34, 1.14.14.5), encoded by ycbN [S0999].
- Ethanesulfonate + Reduced FMN + O2 → Acetaldehyde + FMN + H2O + H+ + Sulfite in the cytosol. FMNH2-dependent monooxygenase (ethanesulfonate), encoded by ycbN [S0999].
- Butanesulfonate + Reduced FMN + O2 → Butanal + FMN + H2O + H+ + Sulfite in the cytosol. FMNH2-dependent monooxygenase (butanesulfonate) (EC 1.14.14.5), encoded by ycbN [S0999].
- Reduced FMN + O2 + Sulfoacetate → FMN + Glyoxylate + H2O + H+ + Sulfite in the cytosol. FMNH2-dependent monooxygenase (sulfoacetate), encoded by ycbN [S0999].
- ATP [cytosol] + Ferric 2,3-dihydroxybenzoylserine [periplasm] + H2O [cytosol] → ADP [cytosol] + Ferric 2,3-dihydroxybenzoylserine [cytosol] + H+ [cytosol] + Phosphate [cytosol]. Ferric 2,3-dihydroxybenzoylserine transport via ABC system (periplasm), encoded by fepB [S0512] and fepC [S0508] and fepD [S0510] and fepG [S0509].
- Ferric 2,3-dihydroxybenzoylserine → 2,3-dihydroxybenzoylserine + Iron (Fe3+) in the cytosol. Release of Fe(III) from ferric 2,3-dihydroxybenzoylserine, no gene assigned.
- ATP [cytosol] + Fe(III)hydroxamate [periplasm] + H2O [cytosol] → ADP [cytosol] + Fe(III)hydroxamate [cytosol] + H+ [cytosol] + Phosphate [cytosol]. Ferric-dicitrate transport via ABC system (periplasm), encoded by fhuB [S0148] and fhuC [S0146] and fhuD [S0147].
- FADH2 + 2 Fe(III)hydroxamate → FAD + 2 Fe2+ + 2 Fe(III)hydoxamate, unloaded + 2 H+ in the cytosol. Fe(III)hydroxamate reductase, no gene assigned.
- Fe(III)hydoxamate, unloaded [cytosol] + H+ [periplasm] → Fe(III)hydoxamate, unloaded [periplasm] + H+ [cytosol]. Fe(III)hydroxamate unloaded secretion, no gene assigned.
- Fe(III)hydoxamate, unloaded [periplasm] + H+ [periplasm] → Fe(III)hydoxamate, unloaded [extracellular space] + H+ [cytosol]. Fe(III)hydroxamate unloaded secretion (extracellular), no gene assigned.
- Iron (Fe3+) + Fe(III)hydoxamate, unloaded → Fe(III)hydroxamate in the extracellular space. Fe(III) hydroxamate Fe-loading reaction (spontaneaous), encoded by thrL [S0001].
- 2 Fe(III)hydroxamate + Reduced FMN → 2 Fe2+ + 2 Fe(III)hydoxamate, unloaded + FMN + 2 H+ in the cytosol. Fe(III)hydroxamate reductase, no gene assigned.
- 2 Fe(III)hydroxamate + Reduced riboflavin → 2 Fe2+ + 2 Fe(III)hydoxamate, unloaded + 2 H+ + Riboflavin in the cytosol. Fe(III)hydroxamate reductase, no gene assigned.
- ATP [cytosol] + Cu+ [cytosol] + H2O [cytosol] → ADP [cytosol] + Cu+ [periplasm] + H+ [cytosol] + Phosphate [cytosol]. Copper (Cu +1) ABC transporter (periplasm) (EC 3.6.3.54), encoded by ybaR [S0436].
- 4 Cu+ + 4 H+ + O2 → 4 Copper + 2 H2O in the periplasm. Cuprous Oxidase (Cu+1) (EC 1.16.3), encoded by yacK [S0122].
- Copper [periplasm] → Copper [cytosol]. Copper transport in via permease (no H+), encoded by ygiE [S3285].
- ATP [cytosol] + Copper [cytosol] + H2O [cytosol] → ADP [cytosol] + Copper [periplasm] + H+ [cytosol] + Phosphate [cytosol]. Copper (Cu+2) ABC transporter (periplasm) (EC 3.6.3.4), encoded by zntA [S4276].
- ATP [cytosol] + Ferrichrome [periplasm] + H2O [cytosol] → ADP [cytosol] + Ferrichrome [cytosol] + H+ [cytosol] + Phosphate [cytosol]. Ferrichrome transport via ABC system (periplasm) (EC 3.6.3.34), encoded by fhuB [S0148] and fhuC [S0146] and fhuD [S0147].
- FADH2 + 2 Ferrichrome → FAD + 2 Fe2+ + 2 Ferrichrome minus Fe(III) + 2 H+ in the cytosol. Ferrichrome reductase, no gene assigned.
- Ferrichrome minus Fe(III) [cytosol] + H+ [periplasm] → Ferrichrome minus Fe(III) [periplasm] + H+ [cytosol]. Ferrichrome (minus Fe) secretion (to periplasm), no gene assigned.
- Ferrichrome minus Fe(III) [periplasm] + H+ [periplasm] → Ferrichrome minus Fe(III) [extracellular space] + H+ [cytosol]. Ferrichrome (minus Fe) secretion (to extracellular), no gene assigned.
- Iron (Fe3+) + Ferrichrome minus Fe(III) → Ferrichrome in the extracellular space. Ferrichrome Fe(III)-loading reaction (spontaneous), encoded by thrL [S0001].
- 2 Ferrichrome + Reduced FMN → 2 Fe2+ + 2 Ferrichrome minus Fe(III) + FMN + 2 H+ in the cytosol. Ferrichrome reductase, no gene assigned.
- 2 Ferrichrome + Reduced riboflavin → 2 Fe2+ + 2 Ferrichrome minus Fe(III) + 2 H+ + Riboflavin in the cytosol. Ferrichrome reductase, no gene assigned.
- ATP [cytosol] + Fe-enterobactin [periplasm] + H2O [cytosol] → ADP [cytosol] + Fe-enterobactin [cytosol] + H+ [cytosol] + Phosphate [cytosol]. Fe-enterobactin transport via ABC system (periplasm) (EC 3.6.3.34), encoded by fepB [S0512] and fepC [S0508] and fepD [S0510] and fepG [S0509].
- Fe-enterobactin + 3 H2O → 3 2,3-dihydroxybenzoylserine + Iron (Fe3+) + 3 H+ in the cytosol. Enterochelin Esterase (Fe containing), encoded by fes [S0503].
- FADH2 + 2 Fe-enterobactin → 2 Enterochelin + FAD + 2 Fe2+ + 2 H+ in the cytosol. Fe-enterobactin reduction (Fe(III)-unloading), no gene assigned.
- Enterochelin + 3 H2O → 3 2,3-dihydroxybenzoylserine + 3 H+ in the cytosol. Enterochelin Esterase (EC 3.1.1), encoded by fes [S0503].
- Enterochelin + H2O → 2-3-dihydroxybenzoylserine trimer in the cytosol. Enterobactin hydrolase, encoded by fes [S0503].
- 2 Fe-enterobactin + Reduced FMN → 2 Enterochelin + 2 Fe2+ + FMN + 2 H+ in the cytosol. Fe-enterobactin reduction (Fe(III)-unloading), no gene assigned.
- 2 Fe-enterobactin + Reduced riboflavin → 2 Enterochelin + 2 Fe2+ + 2 H+ + Riboflavin in the cytosol. Fe-enterobactin reduction (Fe(III)-unloading), no gene assigned.
- Enterochelin [periplasm] + H+ [periplasm] → Enterochelin [extracellular space] + H+ [cytosol]. Enterochelin transport (secretion periplasm), encoded by tolC [S3280].
- Enterochelin + Iron (Fe3+) → Fe-enterobactin in the extracellular space. Enterobactin Fe(III) binding (spontaneous), encoded by thrL [S0001].
- ATP [cytosol] + Generic ferrioxamine-Fe-III [periplasm] + H2O [cytosol] → ADP [cytosol] + Generic ferrioxamine-Fe-III [cytosol] + H+ [cytosol] + Phosphate [cytosol]. Ferroxamine transport via ABC system (periplasm), encoded by fhuB [S0148] and fhuC [S0146] and fhuD [S0147].
- FADH2 + 2 Generic ferrioxamine-Fe-III → FAD + 2 Fe2+ + 2 Ferroxamine minus Fe(3) + 2 H+ in the cytosol. Ferroxamine reductase, encoded by fhuF [S4670].
- Ferroxamine minus Fe(3) [cytosol] + H+ [periplasm] → Ferroxamine minus Fe(3) [periplasm] + H+ [cytosol]. Ferroxamine (minus Fe3) secretion (to periplasm), no gene assigned.
- Ferroxamine minus Fe(3) [periplasm] + H+ [periplasm] → Ferroxamine minus Fe(3) [extracellular space] + H+ [cytosol]. Ferroxamine (minus Fe3) secretion (to extracellular), no gene assigned.
- Iron (Fe3+) + Ferroxamine minus Fe(3) → Generic ferrioxamine-Fe-III in the extracellular space. Ferroxamine Fe3-loading reaction (spontaneous), encoded by thrL [S0001].
- 2 Generic ferrioxamine-Fe-III + Reduced FMN → 2 Fe2+ + 2 Ferroxamine minus Fe(3) + FMN + 2 H+ in the cytosol. Ferroxamine reductase, encoded by fhuF [S4670].
- 2 Generic ferrioxamine-Fe-III + Reduced riboflavin → 2 Fe2+ + 2 Ferroxamine minus Fe(3) + 2 H+ + Riboflavin in the cytosol. Ferroxamine reductase, encoded by fhuF [S4670].
- Hydrogen cyanide + Thiosulfate → H+ + Sulfite + Thiocyanate in the periplasm. Cyanide sulfurtransferase (periplasmic) (EC 2.8.1.1), encoded by pspE [S1395].
- Hydrogen sulfide + 2 O2 → 2 H+ + Sulfate in the cytosol. Hydrogen sulfide oxidation, no gene assigned.
- ATP [cytosol] + H2O [cytosol] + Mercury charged 2 [cytosol] → ADP [cytosol] + H+ [cytosol] + Mercury charged 2 [periplasm] + Phosphate [cytosol]. Mercury (Hg+2) ABC transporter (periplasm), encoded by zntA [S4276].
- H+ [periplasm] + Mercury charged 2 [cytosol] → H+ [cytosol] + Mercury charged 2 [periplasm]. Mercury (Hg+2) transport out via proton antiport (periplasm), encoded by yiiP [S3754].
- 2 H+ [cytosol] + Magnesium [periplasm] ⇌ 2 H+ [periplasm] + Magnesium [cytosol]. Magnesium (Mg+2) transport in/out via proton antiport (periplasm), no gene assigned.
- Magnesium [periplasm] → Magnesium [cytosol]. Magnesium (+2) transport in via diffusion, encoded by corA [S3861].
- ATP [cytosol] + H2O [cytosol] + Magnesium [periplasm] → ADP [cytosol] + H+ [cytosol] + Magnesium [cytosol] + Phosphate [cytosol]. Magnesium (Mg+2) ABC transporter (ubtake, periplasm) (EC 3.6.3.2), encoded by mgtA [S4510].
- 3 H+ [periplasm] + 2 Sodium [cytosol] → 3 H+ [cytosol] + 2 Sodium [periplasm]. Sodium proton antiporter (H:NA is 1.5) (periplasm), encoded by nhaB [S1263].
- 2 H+ [periplasm] + Sodium [cytosol] → 2 H+ [cytosol] + Sodium [periplasm]. Sodium proton antiporter (H:NA is 2) (periplasm), encoded by nhaA [S0018].
- ATP [cytosol] + H2O [cytosol] + Molybdate [periplasm] → ADP [cytosol] + H+ [cytosol] + Molybdate [cytosol] + Phosphate [cytosol]. Molybdate transport via ABC system (periplasm) (EC 3.6.3.29), encoded by (modA [S0549] and modB [S0548] and modC [S0547]) or (cysA [S2623] and cysU [S2625] and cysW [S2624] and sbp [S3752]) or (cysA [S2623] and cysP [S2626] and cysU [S2625] and cysW [S2624]).
- H+ [periplasm] + Sodium [cytosol] → H+ [cytosol] + Sodium [periplasm]. Sodium transport out via proton antiport (cytoplasm to periplasm), encoded by cmr [S0838] or chaA [S1303].
- H+ [periplasm] + Phosphate [periplasm] ⇌ H+ [cytosol] + Phosphate [cytosol]. Phosphate reversible transport via symport (periplasm), encoded by pitB [S3235] or pitA [S4244].
- ATP [cytosol] + H2O [cytosol] + Phosphate [periplasm] → ADP [cytosol] + H+ [cytosol] + 2 Phosphate [cytosol]. Phosphate transport via ABC system (uptake, periplasm) (EC 3.6.3.27), encoded by pstA [S4043] and pstB [S4042] and pstC [S4044] and pstS [S4045].
- 2 H+ [periplasm] + Selenate [periplasm] → 2 H+ [cytosol] + Selenate [cytosol]. Selenate transport via proton symport (periplasm), encoded by cysA [S2623] and cysP [S2626] and cysU [S2625] and cysW [S2624].
- Menaquinol 8 + Selenate → H2O + Menaquinone 8 + Selenite in the cytosol. Selenate reductase, encoded by ynfE and ynfF and S1742 and S1743.
- 4 Reduced glutathione + 2 H+ + Selenite → Selenodiglutathione + Oxidized glutathione + 3 H2O in the cytosol. Selenate glutathione reductase, no gene assigned.
- Selenodiglutathione + H+ + NADPH → Glutathiolselenolate + Reduced glutathione + NADP+ in the cytosol. Selenate glutathione reductase II, no gene assigned.
- Glutathiolselenolate + NADPH → Reduced glutathione + NADP+ + Selenide in the cytosol. Selenate glutathione reductase III, no gene assigned.
- Arsenate + 2 Reduced glutathione → Arsenite + Oxidized glutathione + H2O in the cytosol. Arsenate reductase (EC 1.20.4.1), encoded by arsC [S4234] and grxB [S1148].
- H+ [periplasm] + Selenite [periplasm] → H+ [cytosol] + Selenite [cytosol]. Selenite transport via proton symport (periplasm), encoded by cysA [S2623] and cysP [S2626] and cysU [S2625] and cysW [S2624].
- H+ [periplasm] + Sulfate [periplasm] → H+ [cytosol] + Sulfate [cytosol]. Sulfate transport in via proton symport (periplasm to cytoplasm), encoded by ychM [S1293].
- ATP [cytosol] + H2O [cytosol] + Sulfate [periplasm] → ADP [cytosol] + H+ [cytosol] + Phosphate [cytosol] + Sulfate [cytosol]. Sulfate transport via ABC system (periplasm) (EC 3.6.3.25), encoded by (cysA [S2623] and cysP [S2626] and cysU [S2625] and cysW [S2624]) or (modA [S0549] and modB [S0548] and modC [S0547]) or (cysA [S2623] and cysU [S2625] and cysW [S2624] and sbp [S3752]).
- ATP [cytosol] + H2O [cytosol] + Thiosulfate [periplasm] → ADP [cytosol] + H+ [cytosol] + Phosphate [cytosol] + Thiosulfate [cytosol]. Thiosulfate transport via ABC system (periplasm) (EC 3.6.3.25), encoded by (cysA [S2623] and cysP [S2626] and cysU [S2625] and cysW [S2624]) or (cysA [S2623] and cysU [S2625] and cysW [S2624] and sbp [S3752]).
- ATP [cytosol] + H2O [cytosol] + Tungstate [periplasm] → ADP [cytosol] + H+ [cytosol] + Phosphate [cytosol] + Tungstate [cytosol]. Tungstate transport via ABC system (periplasm) (EC 3.6.3.55), encoded by modA [S0549] and modB [S0548] and modC [S0547].
- ATP [cytosol] + H2O [cytosol] + Salmochelin-S2-Fe-III [periplasm] → ADP [cytosol] + H+ [cytosol] + Phosphate [cytosol] + Salmochelin-S2-Fe-III [cytosol]. Salmochelin s2 Fe III transport via ABC system periplasm, encoded by fepB [S0512] and fepC [S0508] and fepD [S0510] and fepG [S0509].
- Nitrous oxide [periplasm] ⇌ Nitrous oxide [cytosol]. Nitrious oxide transport (diffusion), encoded by thrL [S0001].
- Ammonium [periplasm] ⇌ Ammonium [cytosol]. Ammonia reversible transport (periplasm), encoded by amtB [S0402] or thrL [S0001].
- ATP [cytosol] + H2O [cytosol] + Salmochelin-S4-Fe-III [periplasm] → ADP [cytosol] + H+ [cytosol] + Phosphate [cytosol] + Salmochelin-S4-Fe-III [cytosol]. Salmochelin S4 Fe III transport via ABC system periplasm, encoded by fepB [S0512] and fepC [S0508] and fepD [S0510] and fepG [S0509].
- Nitric oxide [periplasm] ⇌ Nitric oxide [cytosol]. NO transport (diffusion), encoded by thrL [S0001].
- Sulfur dioxide [periplasm] ⇌ Sulfur dioxide [cytosol]. SO2 transport via diffusion (periplasm), encoded by thrL [S0001].
- Iron (Fe3+) + Salmochelin-S4 → Salmochelin-S4-Fe-III in the extracellular space. Salmochelin S4 Fe III binding spontaneous, encoded by thrL [S0001].
- Aerobactin minus Fe3 + Iron (Fe3+) → Aerobactin in the extracellular space. Aerobactin Fe-loading reaction (spontaneous), encoded by thrL [S0001].
- Iron (Fe3+) + Salmochelin-S2 → Salmochelin-S2-Fe-III in the extracellular space. Salmochelin s2 Fe III sequestration, encoded by thrL [S0001].
- O2 [periplasm] ⇌ O2 [cytosol]. O2 transport via diffusion (periplasm), encoded by thrL [S0001].
- ATP [cytosol] + Cadmium [cytosol] + H2O [cytosol] → ADP [cytosol] + Cadmium [periplasm] + H+ [cytosol] + Phosphate [cytosol]. Cadmium (Cd+2) ABC transporter (periplasm) (EC 3.6.3.46, 3.6.3.3), encoded by zntA [S4276].
- Cadmium [periplasm] → Cadmium [cytosol]. Cadmium (+2) transport in via permease (no H+), encoded by ygiE [S3285].
- Cadmium [cytosol] + H+ [periplasm] → Cadmium [periplasm] + H+ [cytosol]. Cadmium (Cd+2) transport out via proton antiport (periplasm), encoded by yiiP [S3754] or ybgR [S0560].
- ATP [cytosol] + Co2+ [cytosol] + H2O [cytosol] → ADP [cytosol] + Co2+ [periplasm] + H+ [cytosol] + Phosphate [cytosol]. Cobalt (Co+2) ABC transporter (periplasm), encoded by zntA [S4276].
- Co2+ [periplasm] → Co2+ [cytosol]. Cobalt transport in via permease (no H+), encoded by ygiE [S3285] or corA [S3861].
- Co2+ [cytosol] + H+ [periplasm] → Co2+ [periplasm] + H+ [cytosol]. Cobalt (Co+2) transport out via proton antiport (periplasm), encoded by ybgR [S0560] or yiiP [S3754].
- H+ [periplasm] + Potassium [periplasm] → H+ [cytosol] + Potassium [cytosol]. Potassium transport in via proton symport (periplasm), encoded by (sapD [S1378] and trkA [S3546] and trkH [S3827]) or kch [S1337] or kup [S3940].
- H+ [periplasm] + Potassium [cytosol] → H+ [cytosol] + Potassium [periplasm]. Potassium transport out via proton antiport (periplasm), encoded by chaA [S1303] or cmr [S0838] or kefB [S4394] or kefC [S0046].
- H+ [periplasm] + Manganese [cytosol] → H+ [cytosol] + Manganese [periplasm]. Manganese (Mn+2) transport out via proton antiport (periplasm), encoded by yiiP [S3754] or ybgR [S0560].
- Manganese [periplasm] → Manganese [cytosol]. Manganese transport in via permease (no H+), encoded by ygiE [S3285].
- ATP [cytosol] + H2O [cytosol] + Manganese [periplasm] → ADP [cytosol] + H+ [cytosol] + Manganese [cytosol] + Phosphate [cytosol]. Manganese Mn2 transport via ABC system periplasm (EC 3.6.3.35), encoded by sitA [S1964] and sitB [S1965] and sitC [S1966] and sitD [S1967].
- ATP [cytosol] + H2O [cytosol] + Nickel [cytosol] → ADP [cytosol] + H+ [cytosol] + Nickel [periplasm] + Phosphate [cytosol]. Nickle (Ni+2) ABC transporter (periplasm) (EC 3.6.3.24), encoded by zntA [S4276].
- Nickel [periplasm] → Nickel [cytosol]. Nickel (+2) transport in via permease (no H+), encoded by corA [S3861].
- H+ [periplasm] + Nickel [cytosol] → H+ [cytosol] + Nickel [periplasm]. Nickle (Ni+2) transport out via proton antiport (periplasm), encoded by yiiP [S3754] or ybgR [S0560].
- ATP [cytosol] + H2O [cytosol] + Nickel [periplasm] → ADP [cytosol] + H+ [cytosol] + Nickel [cytosol] + Phosphate [cytosol]. Nickel transport via ABC system (uptake, periplasm) (EC 3.6.3.24), encoded by (nikA [S4269] and nikB [S4268] and nikC [S4267] and nikD [S4266] and nikE [S4265]) or mgtA [S4510].
- H+ [periplasm] + Nitrite [periplasm] ⇌ H+ [cytosol] + Nitrite [cytosol]. Nitrite transport in via proton symport, reversible (periplasm), encoded by nirC [S4377] or narK [S1310].
- Nitrite [cytosol] + Nitrate [periplasm] → Nitrite [periplasm] + Nitrate [cytosol]. Nitrate transport in via nitrite antiport (periplasm), encoded by narK [S1310].
- ATP [cytosol] + H2O [cytosol] + Zinc [cytosol] → ADP [cytosol] + H+ [cytosol] + Phosphate [cytosol] + Zinc [periplasm]. Zinc (Zn+2) ABC transporter, efflux (periplasm) (EC 3.6.3.5), encoded by zntA [S4276].
- Zinc [periplasm] → Zinc [cytosol]. Zinc transport in via permease (no H+), encoded by ygiE [S3285].
- H+ [periplasm] + Zinc [cytosol] → H+ [cytosol] + Zinc [periplasm]. Zinc (Zn+2) transport out via proton antiport (periplasm), encoded by yiiP [S3754] or ybgR [S0560].
- ATP [cytosol] + H2O [cytosol] + Zinc [periplasm] → ADP [cytosol] + H+ [cytosol] + Phosphate [cytosol] + Zinc [cytosol]. Zinc (Zn+2) transport via ABC system (periplasm) (EC 3.6.3.5), encoded by yebL [S1933] and yebI [S1935] and yebM [S1934].

Genes: ylcB, ylcC, cusB, ybdE, chaA, yrbG, zntA, yiiP, ybgR, ygiE, yadQ, S1745, arsC, grxB, corA, fes, ycbN, feoB, mntH, fepB, fepC, fepD, fepG, yacK, fhuB, fhuC, fhuD, ybaR, tolC, fhuF, pspE, sapD, trkA, trkH, kch, kup, cmr, kefB, kefC, mgtA, nhaB, nhaA, modA, modB, modC, cysA, cysU, cysW, sbp, cysP, nikA, nikB, nikC, nikD, nikE, nirC, narK, pitB, pitA, pstA, pstB, pstC, pstS, ynfE, ynfF, S1742, S1743, ychM, yebL, yebI, yebM, sitA, sitB, sitC, sitD, thrL, amtB